(R)-pantothenate biosynthesis in Chloroflexus aurantiacus (strain ATCC 29366 / DSM 635 / J-10-fl)

Class: Cofactor biosynthesis

Sub-pathway: (R)-pantoate from 3-methyl-2-oxobutanoate
Step 1 of 2: 3-methyl-2-oxobutanoate hydroxymethyltransferase, gene panB (Caur_2208), UniProt A9WFR7, EC 2.1.2.11
  (6R)-5,10-methylene-5,6,7,8-tetrahydrofolate + 3-methyl-2-oxobutanoate + H2O = 2-dehydropantoate + (6S)-5,6,7,8-tetrahydrofolate [RHEA:11824]
  Cofactors: Mg(2+)
  Location: Cytoplasm
  Evidence for the pathway: by sequence model

Sub-pathway: (R)-pantothenate from (R)-pantoate and beta-alanine
Step 1 of 1: Pantothenate synthetase, gene panC (Caur_2207), UniProt A9WFR6, EC 6.3.2.1
  (R)-pantoate + beta-alanine + ATP = (R)-pantothenate + AMP + diphosphate + H(+) [RHEA:10912]
  Location: Cytoplasm
  Function: Catalyzes the condensation of pantoate with beta-alanine in an ATP-dependent reaction via a pantoyl-adenylate intermediate.
  Evidence for the pathway: by sequence model
